Sterigmatocystin (cpd00708) in ModelSEED biochemistry

formula C18H12O6, charge 0, mass 324.0; SMILES COc1cc2c(c3oc4cccc(O)c4c(=O)c13)[C@@H]1C=CO[C@@H]1O2; InChIKey UTSVPXMQSFGQTM-DCXZOGHSSA-N

Synonyms: (3aR,12cS)-8-hydroxy-6-methoxy-3a,12c-dihydro-7H-furo[3',2':4,5]furo[2,3-c]xanthen-7-one; 8-Hydroxy-6-methoxy-3a,12c-dihydro-7H-furo[3',2':4,5]furo[2,3-c]xanthen-7-one

KEGG C00961; MetaCyc STERIGMATOCYSTIN; ChEBI 18227

Formed in:
- S-Adenosyl-L-methionine + 6-Demethylsterigmatocystin <=> S-Adenosyl-homocysteine + H+ + Sterigmatocystin (rxn02232, EC 2.1.1.109)
Consumed in:
- S-Adenosyl-L-methionine + Sterigmatocystin <=> S-Adenosyl-homocysteine + H+ + O-Methylsterigmatocystin (rxn02231, EC 2.1.1.110)